Ligand: calindol
Type: synthetic organic

Targets:
- CaS receptor [CASR] (allosteric modulator, positive; pKB 6.3; human; PMID 25220431)
- CaS receptor [CASR] (allosteric modulator, positive; pKd 6.0-6.5; human; PMID 15149704, 14976203)
- GPRC6 [Gprc6a] (allosteric modulator, negative; pIC50 5.0; mouse; PMID 19836834)